Organism: Homo sapiens
Source: CORUM
Cell line: HEK293 cells
Purification: coimmunoprecipitation; fluorescence microscopy
Reference: PMID 25002183

Subunits (14):
- ATP6V1A (ATPase H+ transporting V1 subunit A): V-type proton ATPase catalytic subunit A
- LAMTOR2 (late endosomal/lysosomal adaptor, MAPK and MTOR activator 2): Ragulator complex protein LAMTOR2
- LAMTOR4 (late endosomal/lysosomal adaptor, MAPK and MTOR activator 4): Ragulator complex protein LAMTOR4
- PRKAB1 (protein kinase AMP-activated non-catalytic subunit beta 1): 5'-AMP-activated protein kinase subunit beta-1
- AXIN1 (axin 1): Axin-1
- STK11 (serine/threonine kinase 11): Serine/threonine-protein kinase STK11
- LAMTOR5 (late endosomal/lysosomal adaptor, MAPK and MTOR activator 5): Ragulator complex protein LAMTOR5
- PRKAG1 (protein kinase AMP-activated non-catalytic subunit gamma 1): 5'-AMP-activated protein kinase subunit gamma-1
- ATP6V0C (ATPase H+ transporting V0 subunit c): V-type proton ATPase 16 kDa proteolipid subunit c
- ATP6V0D1 (ATPase H+ transporting V0 subunit d1): V-type proton ATPase subunit d 1
- LAMTOR1 (late endosomal/lysosomal adaptor, MAPK and MTOR activator 1): Ragulator complex protein LAMTOR1
- PRKAA1 (protein kinase AMP-activated catalytic subunit alpha 1): 5'-AMP-activated protein kinase catalytic subunit alpha-1
- LAMTOR3 (late endosomal/lysosomal adaptor, MAPK and MTOR activator 3): Ragulator complex protein LAMTOR3
- ATP6V1B2 (ATPase H+ transporting V1 subunit B2): V-type proton ATPase subunit B, brain isoform

Complex: v-ATPase-Ragulator-AXIN/LKB1-AMPK complex
v-ATPase-Ragulator complex is an initiating sensor for energy stress and meanwhile serves as an endosomal docking site for LKB1-mediated AMPK activation by forming the v-ATPase-Ragulator-AXIN/LKB1-AMPK complex, thereby providing a switch between catabolism and anabolism. Since the authors did not specify AMPK, we used isoforms Prkaa1, Prkab1 and Prkag1.
Functions: endosome; energy homeostasis
